RAMP2
Organism: Homo sapiens

Complexes listed under this subunit:
RAMP2 x6 [PDB; PDB:3aqe, PDB:2xvt]
AMY2_receptor: RAMP2, CALCR [CellChatDB, CellPhoneDB, ComplexPortal, Guide2Pharma, ICELLNET; PMID 12565884, 15692146, 14722252, 11033437, 14755292, 21658025, 24169554]
CRLR-RAMP2 complex: RAMP2, CALCRL [CORUM, CellPhoneDB, Compleat, ComplexPortal, Guide2Pharma, ICELLNET, PDB; PMID 15361343, 11693189, 29059473, 9620797, 24115156, 21649645, 18687416, 14755292, 11387328; PDB:3aqf]